TRIM71 (tripartite motif containing 71)
Homo sapiens, PhosphoSitePlus regulatory sites

Protein type: UBIQUITIN LIGASE; Ubiquitin conjugating system; Ubiquitin ligase
UniProt: Q2Q1W2

Modified sites with a known effect (1):
- S3 phosphorylation: _____MAsFPETDFQ | function: protein stabilization; molecular association, regulation; ubiquitination | process: carcinogenesis, inhibited | protein binding: UBE1 (disrupted); UBE2D3 (disrupted); ubiquitin (disrupted) | note: inhibits ubiquitination | PMID 31160797
